1,4-dihydroxy-2-naphthoate biosynthesis in Shigella sonnei (strain Ss046)

Class: Quinol/quinone metabolism

Sub-pathway: 1,4-dihydroxy-2-naphthoate from chorismate
Step 2 of 7: 2-succinyl-5-enolpyruvyl-6-hydroxy-3-cyclohexene-1-carboxylate synthase, gene menD (SSON_2325), UniProt Q3YZU2, EC 2.2.1.9
  isochorismate + 2-oxoglutarate + H(+) = 5-enolpyruvoyl-6-hydroxy-2-succinyl-cyclohex-3-ene-1-carboxylate + CO2 [RHEA:25593]
  Cofactors: Mg(2+), Mn(2+), thiamine diphosphate
  Evidence for the pathway: by sequence model
Step 3 of 7: 2-succinyl-6-hydroxy-2,4-cyclohexadiene-1-carboxylate synthase, gene menH (SSON_2324), UniProt Q3YZU3, EC 4.2.99.20
  5-enolpyruvoyl-6-hydroxy-2-succinyl-cyclohex-3-ene-1-carboxylate = (1R,6R)-6-hydroxy-2-succinyl-cyclohexa-2,4-diene-1-carboxylate + pyruvate [RHEA:25597]
  Evidence for the pathway: by sequence model
Step 4 of 7: o-succinylbenzoate synthase, gene menC (SSON_2322), UniProt Q3YZU5, EC 4.2.1.113
  (1R,6R)-6-hydroxy-2-succinyl-cyclohexa-2,4-diene-1-carboxylate = 2-succinylbenzoate + H2O [RHEA:10196]
  Cofactors: a divalent metal cation
  Function: Converts 2-succinyl-6-hydroxy-2,4-cyclohexadiene-1-carboxylate (SHCHC) to 2-succinylbenzoate (OSB).
  Evidence for the pathway: by sequence model
